Organism: Xenopus tropicalis

Ligands in cell-cell communication lists:
apob: listed by ConnectomeDB2025; inferred from the human pair; PMID 18948618
app: listed by ConnectomeDB2025; inferred from the human pair; PMID 30232325
ccn2: listed by ConnectomeDB2025; PMID 15105373
dkk1: listed by ConnectomeDB2025; PMID 11357136, 11433302, 11448771, 20093360
dkk2: listed by ConnectomeDB2025; PMID 11357136, 11742004, 12527209
draxin: listed by ConnectomeDB2025; inferred from the human pair; PMID 19857465
igfbp4: listed by ConnectomeDB2025; PMID 18528331
rspo1: listed by ConnectomeDB2025; inferred from the human pair; PMID 16543246, 18400942
rspo3: listed by ConnectomeDB2025; inferred from the human pair; PMID 16543246
selenop1: listed by ConnectomeDB2025; inferred from the human pair; PMID 37166989
smoc1: listed by ConnectomeDB2025; inferred from the human pair; PMID 30594556
sostdc1: listed by ConnectomeDB2025; inferred from the human pair; PMID 15778503, 12900447, 19553665
tgm2: listed by ConnectomeDB2025; inferred from the human pair; PMID 18405667
wnt1: listed by ConnectomeDB2025; inferred from the human pair; PMID 11029007, 20713706, 33545636
wnt10a: listed by ConnectomeDB2025; inferred from the human pair; PMID 20713706
wnt10b: listed by ConnectomeDB2025; inferred from the human pair; PMID 20713706, 30594556
wnt2: listed by ConnectomeDB2025; inferred from the human pair; PMID 20713706
wnt3: listed by ConnectomeDB2025; PMID 18528331, 20713706, 33545636
wnt3a: listed by ConnectomeDB2025; inferred from the human pair; PMID 12897152, 20093360, 20713706, 30594556, 33545636
wnt4: listed by ConnectomeDB2025; inferred from the human pair; PMID 31216173
wnt5a: listed by ConnectomeDB2025; PMID 19056682
wnt6: listed by ConnectomeDB2025; inferred from the human pair; PMID 20713706, 33545636
wnt7a: listed by ConnectomeDB2025; inferred from the human pair; PMID 12857724, 20713706, 30304675
wnt7b: listed by ConnectomeDB2025; inferred from the human pair; PMID 20713706, 33545636
wnt8a: listed by ConnectomeDB2025; inferred from the human pair; PMID 12900447, 33545636
wnt8b: listed by ConnectomeDB2025; inferred from the human pair; PMID 12900447, 33545636
wnt9a: listed by ConnectomeDB2025; inferred from the human pair; PMID 20713706, 33545636
wnt9b: listed by ConnectomeDB2025; inferred from the human pair; PMID 20093360

Receptor: lrp6